Pathway figure: Synthesis of Dihydrotestosterone via the Classic and Alternative (Backdoor) PathwaysThe classic pathway of steroidogenesis leading to dihydrotestosterone is shown on the left, and the alternative pathway is shown on the right
Paper: Why Boys Will Be Boys: Two Pathways of Fetal Testicular Androgen Biosynthesis Are Needed for Male Sexual Differentiation. Christa E. Flück, et al. Am J Hum Genet. 2011 Aug 12;89(2):201-218. PMC3155178, F1
Candidate Homo sapiens genes, from OCR of the figure and alias matching: CYP11A1, AKR1C2, CYP17A1, POR, HSD3B2, HSD17B2, HSD17B3

Caption: Synthesis of Dihydrotestosterone via the Classic and Alternative (Backdoor) PathwaysThe classic pathway of steroidogenesis leading to dihydrotestosterone is shown on the left, and the alternative pathway is shown on the right. The factors in the classic pathway are CYP11A1 (cholesterol side-chain cleavage enzyme, P450scc), StAR (steroidogenic acute regulatory protein), CYP17A1 (17α-hydroxylase/17,20-lyase, P450c17), HSD3B2 (3β-hydroxysteroid dehydrogenase, type 2), HSD17B3 (17β-HSD3 [17β-hydroxysteroid dehydrogenase, type 3] and 5α-reductase, type 2 [5a-reductase 2, encoded by SRD5A2]). The alternative pathway is characterized by the presence of additional enzymes: 5α-reductase, type 1 (5a-reductase 1, encoded by SRD5A1), AKR1C2 3 (3α-reductase, type 3) and possibly AKR1C4 (3α-reductase, type 1) and RoDH (3-hydroxyepimerase, encoded by HSD17B6). Most steroids are identified by their trivial names; 17-hydroxy-dihydroprogesterone (17OH-DHP) is 5α-pregnane-17α-ol-3,20-dione; 17-hydroxy-allopregnanolone (17OH-allo) is 5α-pregnan-3α,17α-diol-20-one; 5α-dihydroprogesterone (5α-DHP) is 5α-pregnane-3,20-dione, and allopregnanolone is 3α-hydroxy-dihydroprogesterone (3α-OH-DHP) or 5α-pregnane-3α-ol-20-one.
